A human gene variant entry

Variations:
mutations; OmimVar: 610275

Networks:
GPI-anchor biosynthesis (nt06018)

Diseases:
Hyperphosphatasia with mental retardation syndrome (H01488)

The variant described above: PIGW deficiency
KEGG variant 284098v1, Homo sapiens
Type: Loss of function
Gene: PIGW  phosphatidylinositol glycan anchor biosynthesis class W

References:
Chiyonobu T et al. Glycosylphosphatidylinositol (GPI) anchor deficiency caused by mutations in PIGW is associated with West syndrome and hyperphosphatasia with mental retardation syndrome. J Med Genet 51:203-7 (2014) PMID:24367057
